LRBA (LPS-responsive vesicle trafficking, beach and anchor containing)
Signalling relations curated in SPIKE. Organism: Homo sapiens.

- Upstream: ATM regulates (effect not stated) LRBA by phosphorylation [Matsuoka 2007, PMID 17525332]
- Interacts with: MTTP [PMID 17474147]; TUSC2 (Y2H) [PMID 17145710, 17353931]; FYN [PMID 17474147]; ABL1 [PMID 17474147]; SLK [PMID 17474147]